Pathway figure: Structure and function of nuclear receptors
Paper: Nuclear Receptors in the Control of the NLRP3 Inflammasome Pathway. Hélène Duez, et al. Front Endocrinol (Lausanne). 2021;12:630536. PMC7947301, F2
Possible Homo sapiens genes, matched automatically to the figure's text: EFNA5, NCOR1, NCOR2, NRL

Caption: Structure and function of nuclear receptors. (A) Canonical structures of nuclear receptors. Nuclear receptors are composed of a N terminal activation function domain whose activity is independent of ligand binding, a DNA binding domain (DBD), a hinge region (Hr) and a ligand binding domain (LBD). Their respective activity is mentioned accordingly. Dimer: dimerization (B) Nuclear receptors work as homo or heterodimers which bind a response element present in the promoter of their target genes. Response elements are composed of two AGGTCA half-sites separated by one to four nucleotides (X). In the absence of ligand, NRs (except class I) preferentially bind co-repressor and inhibit gene transcription. In the presence of a ligand, co-repressors are degraded by the proteasome and co-activators are recruited, which then allows the binding of a mediator complex and the ARN polymerase II.
